Organism: Homo sapiens
Source: DisGeNet, disease

Members (2):
- HIF1A, NDRG1

Category: Multiple Hemangioblastomas